Reaction catalysed:
- Cleavage of the Leu-|-Leu bond in synthetic tetradecapeptide renin substrate, to produce angiotensin I, but not active on natural angiotensinogen. Also hydrolyzes Bz-Arg-p-nitroanilide

Swiss-Prot proteins (1 in 1 organisms):
- Mus musculus (Mouse): Klk1b16 (P04071)

This is EC 3.4.21.54, gamma-renin.
Class: Hydrolases (EC 3.-.-.-) > Acting on peptide bonds (peptidases) (EC 3.4.-.-) > Serine endopeptidases (EC 3.4.21.-)
Comments:
- Unlike EC 3.4.23.15, does not act on natural angiotensinogen.
- A member of the tissue kallikrein family, from submandibular glands of male mice.
- Belongs to peptidase family S1.
